Relations of Homo sapiens cortisol in Recon X, through Pathway Commons
The pairs below are inferred automatically from reactions and complexes. Any citations are for those, not for the pair itself.

cortisol is produced from 11-deoxycortisol [PMID 1741400, 2592361, 9536209, 15755848]; cortisone [PMID 7859916, 11673786, 15466942].
cortisol is used to produce 11beta-hydroxyandrost-4-ene-3,17-dione [PMID 10049998]; acetaldehyde [PMID 10049998]; acetate [PMID 10049998]; cortisone [PMID 1885595, 2889032, 7859916, 11673786, 15466942].